A KEGG ortholog group

[Diseases]
  Retinitis pigmentosa (H00527)
  Familial flecked retina syndrome (H00825)
  Newfoundland rod-cone dystrophy (H01009)

[Functional classification]
  KEGG Orthology (KO) > Not Included in Pathway or Brite > Unclassified: metabolism > Amino acid metabolism

This ortholog is retinaldehyde-binding protein 1.
KEGG ortholog K19625
Symbol: RLBP1

[Genes in model organisms]
  Homo sapiens (human): RLBP1
  Mus musculus (house mouse): Rlbp1
  Rattus norvegicus (rat): Rlbp1
  Danio rerio (zebrafish): rlbp1a, rlbp1b

[References]
  Burstedt M et al. Genotype-phenotype correlations in Bothnia dystrophy caused by RLBP1 gene sequence variations. Acta Ophthalmol 91:437-44 (2013) PMID:22551409
  Farjo KM et al. The 11-cis-retinol dehydrogenase activity of RDH10 and its interaction with visual cycle proteins. Invest Ophthalmol Vis Sci 50:5089-97 (2009) PMID:19458327
